Dctn3 (MGI:MGI:1859251)
Organism: Mus musculus
Type: Gene Ontology causal activity model

Annotated activities:
- Dctn3 has no recorded molecular function [no data found: GO_REF:0000015]
- Dctn3 acts causally upstream of or within microtubule-based process [direct assay: PMID 9786090]
Other statements:
- Dctn3 (part of dynactin complex) [direct assay: PMID 9786090]
- Dctn3 (part of microtubule associated complex) [direct assay: PMID 9786090]